Organism: Clostridium botulinum (strain Alaska E43 / Type E3)

Sub-pathway: (S)-dihydroorotate from bicarbonate
Step 1 of 3: Carbamoyl phosphate synthase large chain, gene carB (CLH_0055), UniProt B2UX86, EC 6.3.4.16, 6.3.5.5
  hydrogencarbonate + L-glutamine + 2 ATP + H2O = carbamoyl phosphate + L-glutamate + 2 ADP + phosphate + 2 H(+) [RHEA:18633]
  hydrogencarbonate + NH4(+) + 2 ATP = carbamoyl phosphate + 2 ADP + phosphate + 2 H(+) [RHEA:18029]
  Cofactors: Mg(2+), Mn(2+)
  Evidence for the pathway: by sequence model
Step 2 of 3: Aspartate carbamoyltransferase catalytic subunit, gene pyrB (CLH_2347), UniProt B2UW93, EC 2.1.3.2
  carbamoyl phosphate + L-aspartate = N-carbamoyl-L-aspartate + phosphate + H(+) [RHEA:20013]
  Function: Catalyzes the condensation of carbamoyl phosphate and aspartate to form carbamoyl aspartate and inorganic phosphate, the committed step in the de novo pyrimidine nucleotide biosynthesis pathway.
  Evidence for the pathway: by sequence model
Step 3 of 3: Dihydroorotase, gene pyrC (CLH_2345), UniProt B2UW91, EC 3.5.2.3
  (S)-dihydroorotate + H2O = N-carbamoyl-L-aspartate + H(+) [RHEA:24296]
  Cofactors: Zn(2+)
  Evidence for the pathway: by sequence model

Sub-pathway: UMP from orotate
Step 1 of 2: Orotate phosphoribosyltransferase, gene pyrE (CLH_2341), UniProt B2UW87, EC 2.4.2.10
  orotidine 5'-phosphate + diphosphate = orotate + 5-phospho-alpha-D-ribose 1-diphosphate [RHEA:10380]
  Cofactors: Mg(2+)
  Evidence for the pathway: by sequence model

Pathway: UMP biosynthesis via de novo pathway (pyrimidine metabolism) in Clostridium botulinum (strain Alaska E43 / Type E3).
